ADRA2A: innate immunity interactions
Curated in InnateDB. Organism: Homo sapiens.

ADRA2A interacts with EIF2B1 (physical association). pull down, PMID 9235896
SNTA1 physically interacts with ADRA2A (physical interaction). peptide array, PMID 15123239; unspecified method, PMID 15123239